cobimetinib
organism not stated, Comparative Toxicogenomics Database, MeSH C574276

Cobimetinib results in increased expression of mRNA:
- BCL2L11 (PMID 22084396)

Cobimetinib results in decreased activity of protein:
- MAP2K1 (PMID 22084396)

Interactions in context:
- BCL2L11 results in increased susceptibility to cobimetinib (PMID 22084396)
